Organism: Parasynechococcus marenigrum (strain WH8102)

Sub-pathway: CoA from (R)-pantothenate
Step 4 of 5: Phosphopantetheine adenylyltransferase, gene coaD (SYNW1248), UniProt Q7U6T8, EC 2.7.7.3
  (R)-4'-phosphopantetheine + ATP + H(+) = 3'-dephospho-CoA + diphosphate [RHEA:19801]
  Cofactors: Mg(2+)
  Location: Cytoplasm
  Evidence for the pathway: by sequence model
Step 5 of 5: Dephospho-CoA kinase, gene coaE (SYNW2354), UniProt Q7U3S5, EC 2.7.1.24
  3'-dephospho-CoA + ATP = ADP + CoA + H(+) [RHEA:18245]
  Location: Cytoplasm
  Function: Catalyzes the phosphorylation of the 3'-hydroxyl group of dephosphocoenzyme A to form coenzyme A.
  Evidence for the pathway: by sequence model

Pathway: coenzyme A biosynthesis (cofactor biosynthesis) in Parasynechococcus marenigrum (strain WH8102).
